Curated chemical-gene interactions, Comparative Toxicogenomics Database
Organism: Cricetinae

The compound results in increased activity of protein:
- MAPK1, MAPK3, MYC, RAF1 (PMID 17459420)

The compound results in increased expression of protein:
- CHRNA7 (PMID 17459420)

Effects on cell and tissue processes:
- the compound results in increased cell population proliferation, in Lung, Neuroendocrine Cells, Cells, Cultured (PMID 17459420)

Compound: Nicotine (MeSH D009538)
